Pathway figure: Schematic presentation elucidating proposed mechanisms that compound II induces apoptosis both in vivo and in vitro, at least partly, through activating caspase 3 via promoting Sirt1/PGC-1A signaling pathway
Paper: Synthesis of a New Phenyl Chlormethine-Quinazoline Derivative, a Potential Anti-Cancer Agent, Induced Apoptosis in Hepatocellular Carcinoma Through Mediating Sirt1/Caspase 3 Signaling Pathway. Jia-jia Lv, et al. Front Pharmacol. 2020;11:911. PMC7332554, F9
Automatic matches of the figure's words to Homo sapiens gene names (unchecked): BCL2, BAX, CASP1, CASP2, CASP8, CASP9, CASP14, CASP12, CASP3, CASP4, CASP5, CASP6, CASP7, CASP10

Caption: The schematic presentation elucidating proposed mechanisms that compound II induces apoptosis both in vivo and in vitro, at least partly, through activating caspase 3 via promoting Sirt1/PGC-1α signaling pathway.
